Pathway figure: Analysis of gene expression profiles and synteny of sesquiterpenoid biosynthesis pathways in Asteraceae and outgroup species
Paper: Evolution of terpene synthases in the sesquiterpene biosynthesis pathway and analysis of their transcriptional regulatory network in Asteraceae. Xiuping Yang, et al. Hortic Res. 2025 Dec;12(12). PMC12682069, F3

Caption: Analysis of gene expression profiles and synteny of sesquiterpenoid biosynthesis pathways in Asteraceae and outgroup species. (A) An overview of the sesquiterpenoid biosynthetic pathway, along with a heat map illustrating the expression profiles of candidate genes in V. vinifera (Vivi), P. grandiflorus (Plgr), L. sativa (Lasa), C. tinctorius (Cati), and S. marianum (Sima). (B) The evolutionary relationships among 13 species are shown, and the differently colored bands in the figure correspond to whole-genome triplication events and gene duplication events, respectively. Species with highlighted names represent those for which no homologous genes were detected. (C) Microsynteny analysis of the HMGR gene regions across 13 species. Rectangles represent annotated genes, with genes on the reverse strand and forward strand distinguished by different rectangle colors; syntenic genes are connected by curves, and syntenic HMGR genes are identified by highlighting
